Pathway figure: Synthesis of metabolic connections between OCM and steroidogenesis
Paper: Steroids and One-Carbon Metabolism: Clinical Implications in Endocrine Disorders. Nicolas Scheyer, et al. Neuroendocrinology. 2025 Jul 7;115(10-11). PMC12503590, F2
Candidate Homo sapiens genes, from OCR of the figure and alias matching: OCM, PRMT1, CYP11A1, CYP17A1, HSD3B1, CYP19A1, VIT, CYP27B1

Caption: Synthesis of metabolic connections between OCM and steroidogenesis. OCM (blue circle) regulates steroidogenesis (green circle) by acting on inflammation, mainly via the trans-sulfuration pathway, which modulates the activity of steroidogenic enzymes. Indirectly, OCM regulates the expression of steroidogenesis enzymes by applying epigenetic modifications to their DNA (orange circle), as well as to players in the Wnt/β-catenin pathway (purple circle). The Wnt/β-catenin pathway then influences steroidogenesis by regulating the proliferation of steroidogenic cells. Steroids provide parallel feedback to the OCM, maintaining a balance between these metabolic pathways. The arrows between the large circles symbolize the influence of one element on another. The solid arrows inside the steroidogenesis circle represent a conversion of one component into another, after conversion by the enzyme whose name is written in blue. The broken arrow represents a conversion with intermediates not shown in the figure. Cyp, cytochrome P450; DNMTs, DNA methyltransferases; Hcy, homocysteine; HSD3B1, 3 beta-hydroxysteroid dehydrogenase/delta(5)-delta(4)isomerase type I; PRMT1, protein arginine methyltransferases type 1; SAM, S-adenosylmethionine
